Organism: Homo sapiens
Source: PhosphoSitePlus regulatory sites

Modified sites with a known effect (3):
- T38 phosphorylation: FGNGKVHtRRRCRNR | domain IRK_N | function: activity, inhibited | PMID 12234954
- S64 phosphorylation: FANMDEKsQRYLADM | domain IRK | function: activity, inhibited | PMID 12234954
- T354 phosphorylation: KTYEVPStPRCSAKD | domain IRK_C | function: activity, inhibited | PMID 12234954

Protein: KCNJ12 (potassium inwardly rectifying channel subfamily J member 12)
Protein type: Membrane protein, integral; Membrane protein, multi-pass
UniProt: Q14500
